MNXR189074: Beta-Galactosidase, Lysosomal

Reaction: Ganglioside GM1 (homo sapiens) + H2O = Ganglioside GM2 (homo sapiens) + D-Galactose
Not balanced or not checked.
Compounds:
- Ganglioside GM1 (homo sapiens) (MNXM1103858; biggM:gm1_hs), C56H95N3O31*, charge -1, SMILES [*]C(=O)N[C@@H](CO[C@@H]1O[C@H](CO)[C@@H](O[C@@H]2O[C@H](CO)[C@H](O[C@@H]3O[C@H](CO)[C@H](O)[C@H](O[C@@H]4O[C@H](CO)[C@H](O)[C@H](O)[C@H]4O)[C@H]3NC(C)=O)[C@H](O[C@]3(C(=O)[O-])C[C@H](O)[C@@H](NC(C)=O)[C@H]([C@H](O)[C@H](O)CO)O3)[C@H]2O)[C@H](O)[C@H]1O)[C@H](O)/C=C/CCCCCCCCCCCCC
- H2O (WATER; mnx:WATER), H2O, charge 0, SMILES [H]O[H]
- Ganglioside GM2 (homo sapiens) (MNXM1103862; biggM:gm2_hs), C50H85N3O26*, charge -1, SMILES [*]C(=O)N[C@@H](CO[C@@H]1O[C@H](CO)[C@@H](O[C@@H]2O[C@H](CO)[C@H](O[C@@H]3O[C@H](CO)[C@H](O)[C@H](O)[C@H]3NC(C)=O)[C@H](O[C@]3(C(=O)[O-])C[C@H](O)[C@@H](NC(C)=O)[C@H]([C@H](O)[C@H](O)CO)O3)[C@H]2O)[C@H](O)[C@H]1O)[C@H](O)/C=C/CCCCCCCCCCCCC
- D-Galactose (MNXM1364488; biggM:gal), C6H12O6, charge 0, SMILES OC[C@H]1O[C@H](O)[C@H](O)[C@@H](O)[C@H]1O

The same reaction in each source database:
- BiGG BGAL1l (Beta-Galactosidase, Lysosomal): D-Galactose + Ganglioside GM2 (homo sapiens) = H2O H2O + Ganglioside GM1 (homo sapiens)
- BiGG HMR_0830 (Beta-Galactosidase): D-Galactose + Ganglioside GM2 (homo sapiens) = H2O H2O + Ganglioside GM1 (homo sapiens)
